Reaction: NAD+ + 3-(4-Hydroxyphenyl)lactate <-> NADH + H+ + 3-(4-Hydroxyphenyl)pyruvate (SABIO-RK)

Bos taurus: diiodophenylpyruvate reductase (EC 1.1.1.96).
  3-(4-Hydroxyphenyl)pyruvate + H+ + NADH => 3-(4-Hydroxyphenyl)lactate + NAD+; rate law Michaelis-Menten; pH 6.5, 22 °C; concentration(NADH) 0.00016 M, concentration(3-(4-Hydroxyphenyl)pyruvate) 0 to 0.00033 M, Km(3-(4-Hydroxyphenyl)pyruvate) 0.0019 M
Trypanosoma cruzi: malate dehydrogenase (EC 1.1.1.37).
  H+ + NADH + 3-(4-Hydroxyphenyl)pyruvate => NAD+ + 3-(4-Hydroxyphenyl)lactate; rate law Michaelis-Menten; pH 7.5, 37 °C; Vmax 0.03233 ± 0.00065 mol s^-1 g^-1, concentration(3-(4-Hydroxyphenyl)pyruvate) 0 to 0.0005 M, concentration(NADH) 0.000125 M, Km(3-(4-Hydroxyphenyl)pyruvate) 0.000117 ± 7e-06 M
  H+ + NADH + 3-(4-Hydroxyphenyl)pyruvate => NAD+ + 3-(4-Hydroxyphenyl)lactate; rate law Michaelis-Menten; pH 7.5, 37 °C; Vmax 0.01053 ± 0.0001167 mol s^-1 g^-1, Km(NADH) 3.6e-05 ± 1e-06 M, concentration(3-(4-Hydroxyphenyl)pyruvate) 0.0005 M, concentration(NADH) 0 to 0.000125 M
  NADH + H+ + 3-(4-Hydroxyphenyl)pyruvate => NAD+ + 3-(4-Hydroxyphenyl)lactate; rate law Michaelis-Menten; pH 7.5, 37 °C; kcat 2273 ± 250 s^-1, concentration(3-(4-Hydroxyphenyl)pyruvate) 0 to 0.0005 M, concentration(NADH) 0.000125 M, kcat/Km(3-(4-Hydroxyphenyl)pyruvate) 2.368e+07 M^-1 s^-1, Km(3-(4-Hydroxyphenyl)pyruvate) 9.6e-05 ± 1.6e-05 M
  3-(4-Hydroxyphenyl)pyruvate + H+ + NADH => 3-(4-Hydroxyphenyl)lactate + NAD+; rate law Michaelis-Menten; pH 7.5, 37 °C; kcat 737 ± 68 s^-1, concentration(NADH) 0 to 0.000125 M, concentration(3-(4-Hydroxyphenyl)pyruvate) 0.0006 M, Km(NADH) 3.6e-05 ± 3e-06 M, kcat/Km(NADH) 2.047e+07 M^-1 s^-1
  NADH + H+ + 3-(4-Hydroxyphenyl)pyruvate => 3-(4-Hydroxyphenyl)lactate + NAD+; rate law Michaelis-Menten; recombinant; pH 7.5, 37 °C; kcat/Km(3-(4-Hydroxyphenyl)pyruvate) 1.882e+07 M^-1 s^-1, concentration(NADH) 0.000125 M, Km(3-(4-Hydroxyphenyl)pyruvate) 5.6e-05 ± 1.1e-05 M, kcat 1054 ± 201 s^-1, concentration(3-(4-Hydroxyphenyl)pyruvate) 0 to 0.0005 M
  H+ + 3-(4-Hydroxyphenyl)pyruvate + NADH => 3-(4-Hydroxyphenyl)lactate + NAD+; rate law Michaelis-Menten; recombinant; pH 7.5, 37 °C; kcat 591 ± 42 s^-1, concentration(NADH) 0 to 0.000125 M, kcat/Km(NADH) 2.462e+07 M^-1 s^-1, Km(NADH) 2.4e-05 ± 6e-06 M, concentration(3-(4-Hydroxyphenyl)pyruvate) 0.0006 M
  3-(4-Hydroxyphenyl)lactate + NAD+ => 3-(4-Hydroxyphenyl)pyruvate + H+ + NADH; rate law Michaelis-Menten; pH 9.6, 37 °C; kcat/Km(NAD+) 7.059e+05 M^-1 s^-1, kcat 50.1 ± 10.5 s^-1, Km(NAD+) 7.1e-05 ± 8e-06 M, concentration(NAD+) 0 to 0.0028 M, concentration(3-(4-Hydroxyphenyl)lactate) 0.006 M
  3-(4-Hydroxyphenyl)lactate + NAD+ => 3-(4-Hydroxyphenyl)pyruvate + H+ + NADH; rate law Michaelis-Menten; pH 9.6, 37 °C; Km(3-(4-Hydroxyphenyl)lactate) 0.000425 ± 1.8e-05 M, concentration(3-(4-Hydroxyphenyl)lactate) 0 to 0.005 M, kcat 35 ± 2.5 s^-1, concentration(NAD+) 0.0028 M, kcat/Km(3-(4-Hydroxyphenyl)lactate) 8.23e+04 M^-1 s^-1
  NAD+ + 3-(4-Hydroxyphenyl)lactate => NADH + H+ + 3-(4-Hydroxyphenyl)pyruvate; rate law Michaelis-Menten; recombinant; pH 9.6, 37 °C; concentration(NAD+) 0 to 0.0028 M, kcat 31.4 ± 4.1 s^-1, kcat/Km(NAD+) 7.476e+05 M^-1 s^-1, concentration(3-(4-Hydroxyphenyl)lactate) 0.006 M, Km(NAD+) 4.2e-05 ± 6e-06 M
  NAD+ + 3-(4-Hydroxyphenyl)lactate => H+ + 3-(4-Hydroxyphenyl)pyruvate + NADH; rate law Michaelis-Menten; recombinant; pH 9.6, 37 °C; kcat/Km(3-(4-Hydroxyphenyl)lactate) 9.26e+04 M^-1 s^-1, concentration(3-(4-Hydroxyphenyl)lactate) 0 to 0.005 M, concentration(NAD+) 0.0028 M, Km(3-(4-Hydroxyphenyl)lactate) 0.00039 ± 3.5e-05 M, kcat 36.1 ± 3.2 s^-1